Ligand: MLN-3897
Type: synthetic organic

Targets:
CCR1 [CCR1] (antagonist, selective; pIC50 9.1; human)
CCR5 [CCR5] (antagonist; pIC50 5.4; human; PMID 17715391)